Data on one enzyme class from the literature (BRENDA)

Zhang, X.; Carter, M.; Vetting, M.; Francisco, B.; Zhao, S.; Al-Obaidi, N.; Solbiati, J.; Thiaville, J.; Crecy-Lagard, V.; Jacobson, M.; Almo, S.; Gerlt, J. Assignment of function to a domain of unknown function: DUF1537 is a new kinase family in catabolic pathways for acid sugars (2016), Proc. Natl. Acad. Sci. USA, 113, E4161-E4169.
Organisms: Cupriavidus necator, Cupriavidus necator H16 / ATCC 23440 / NCIB 10442 / S-10-1

Enzyme: EC 5.3.1.35: 2-dehydrotetronate isomerase.
MetaCyc pathways: D-erythronate degradation II; L-threonate degradation
Zhang 2016, Names used: 2-oxo-tetronate isomerase [Cupriavidus necator]; OtnI [Cupriavidus necator]